2-(1,2-epoxy-1,2-dihydrophenyl)acetyl-CoA isomerase
EC 5.3.3.18
Class: Isomerases > Intramolecular oxidoreductases > Transposing C=C bonds
Systematic name: 2-(1,2-epoxy-1,2-dihydrophenyl)acetyl-CoA isomerase
Also called: paaG (gene name); 1,2-epoxyphenylacetyl-CoA isomerase (misleading)

## Reaction
- 2-(1,2-epoxy-1,2-dihydrophenyl)acetyl-CoA = 2-oxepin-2(3H)-ylideneacetyl-CoA

## Reactions in KEGG
- 2-(1,2-Epoxy-1,2-dihydrophenyl)acetyl-CoA <=> 2-Oxepin-2(3H)-ylideneacetyl-CoA (R09837)

## Substrates
- 2-(1,2-epoxy-1,2-dihydrophenyl)acetyl-CoA

## Products
- 2-oxepin-2(3H)-ylideneacetyl-CoA

## Pathways
- Phenylalanine metabolism (map00360)
- Metabolic pathways (map01100)
- Microbial metabolism in diverse environments (map01120)

## Comment
- The enzyme catalyses the reversible isomerization of 2-(1,2-epoxy-1,2-dihydrophenyl)acetyl-CoA to the unusual unsaturated, oxygen-containing, seven-member heterocyclic enol ether 2-oxepin-2(3H)-ylideneacetyl-CoA, as part of an aerobic phenylacetate degradation pathway.

## Orthologs
- 2-(1,2-epoxy-1,2-dihydrophenyl)acetyl-CoA isomerase (paaG, K15866): E. coli paaG

## History
- EC 5.3.3.18 created 2011

## References
- Ismail W et al. Functional genomics by NMR spectroscopy. Phenylacetate catabolism in Escherichia  coli. Eur J Biochem 270:3047-54 (2003) PMID:12846838
- Teufel R et al. Bacterial phenylalanine and phenylacetate catabolic pathway revealed. Proc Natl Acad Sci U S A 107:14390-5 (2010) PMID:20660314
